Organism: Mus musculus

Receptors in cell-cell communication lists:
1. Cd8a (T-cell surface glycoprotein CD8 alpha chain): listed by CellChatDB v2, OmniPath ligrecextra; MHC-I signalling; cell-cell contact; KEGG: mmu04514; stimulation; PMID 1908512, 12853576, 9177355, 10809759, 12899833, 9331948, 21645925, 10843658
2. A0A0N4SV83: listed by OmniPath ligrecextra; stimulation; PMID 9560253, 9295021, 18448674, 18332182
3. Canx (Calnexin): listed by OmniPath ligrecextra; PMID 7876141, 35271311, 29568061, 17467700
4. Cd3d (T-cell surface glycoprotein CD3 delta chain): listed by OmniPath ligrecextra; PMID 31848223, 32196115
5. Cd3g (T-cell surface glycoprotein CD3 gamma chain): listed by OmniPath ligrecextra; PMID 31848223, 32196115
6. Cd4 (T-cell surface glycoprotein CD4): listed by OmniPath ligrecextra; PMID 32196115
7. Cd8b (T-cell surface glycoprotein CD8 beta chain): listed by OmniPath ligrecextra; stimulation
8. Cd8b1: listed by CellChatDB v2; MHC-I signalling; cell-cell contact; KEGG: mmu04514
9. Ddr1 (Epithelial discoidin domain-containing receptor 1): listed by OmniPath ligrecextra
10. Erbb2 (Receptor tyrosine-protein kinase erbB-2): listed by OmniPath ligrecextra; PMID 10593938
11. Kir3dl1 (Killer cell immunoglobulin-like receptor 3DL1): listed by CellChatDB v2; MHC-I signalling; cell-cell contact; PMID 28484462
12. Klrd1 (Natural killer cells antigen CD94): listed by OmniPath ligrecextra; stimulation; PMID 9405670, 8046333, 16189514, 18332182, 9295021, 18083576, 18448674
13. Notch4 (Neurogenic locus notch homolog protein 4): listed by OmniPath ligrecextra; PMID 32196115
14. Pirb (Paired immunoglobulin-like receptor B): listed by OmniPath ligrecextra; PMID 17056715, 9531263, 10190906, 12853576, 24899623, 15670976, 19124746, 16455647, 28484462, 21270408, 27649529, 24018270
15. Q60709: listed by OmniPath ligrecextra; PMID 19184004
16. Q673W2: listed by OmniPath ligrecextra; stimulation; PMID 11163076, 11323700, 12794140, 12454284, 19858347, 23440420, 10429675, 17407096, 9686591, 32404419, 11009104, 22020283, 8617928, 8760804, 9768753, 10820396, 24018270, 15607823, 15719024, 8046332, 33441440, 31519864, 17182537, 25480565, 27045007, 23857132, 9378975, 28484462, 24563253, 12853576, 11955593, 27649529, 32196115, 25740999, 16189514, 16141329, 31210416, 28546555, 22772445, 18624290, 21746965, 25033772, 28218747, 15580655, 23804219, 21115737
17. Q673W4: listed by OmniPath ligrecextra; stimulation; PMID 11163076, 11323700, 12794140, 12454284, 19858347, 23440420, 10429675, 17407096, 9686591, 32404419, 11009104, 22020283, 8617928, 8760804, 9768753, 10820396, 24018270, 15607823, 15719024, 8046332, 33441440, 31519864, 17182537, 25480565, 27045007, 23857132, 9378975, 28484462, 24563253, 12853576, 11955593, 27649529, 32196115, 25740999, 16189514, 16141329, 31210416, 28546555, 22772445, 18624290, 21746965, 25033772, 28218747, 15580655, 23804219, 21115737
18. Q9WTJ9: listed by OmniPath ligrecextra; stimulation; PMID 9560253, 9295021, 18448674, 18332182
19. Q9WU32: listed by OmniPath ligrecextra; stimulation; PMID 9560253, 9295021, 18448674, 18332182

Ligand: H2-Q10
Protein name: H-2 class I histocompatibility antigen, Q10 alpha chain